# ybeT

Organism: Escherichia coli K-12 MG1655
Source: RegulonDB 14.5
Location: 678852-679406, reverse strand
Promoter sequences: the transcription start is the capital letter

Genes in order:
1. ybeT (b0647): Sel1 repeat-containing protein YbeT

Transcription units:
- ybeT; activated by Nac. Weak evidence.
